Vangl1 (MGI:MGI:2159344)
GO-CAM causal activity model. Organism: Mus musculus.

Annotated activities:
- Vangl1 acts causally upstream of or within pigmentation [mutant phenotype: PMID 25340873]
- Vangl1 has protein binding; input Dvl3 [physical interaction: PMID 15456783]
- Vangl1 has protein binding; input Dvl1 [physical interaction: PMID 15456783]
- Vangl1 has protein binding; input Dvl2 [physical interaction: PMID 15456783]
Other statements:
- Vangl1 (located in lateral plasma membrane (part of basal cell of epidermis)) [direct assay: PMID 22935613]
- Vangl1 (located in membrane) [sequence similarity: PMID 15456783]